# pulcherriminic acid synthase
KEGG ortholog K17474
Symbol: CYP134A, cypX
EC: 1.14.15.13

## Functional classification
  KEGG Orthology (KO) > Brite Hierarchies > Protein families: metabolism > Cytochrome P450
  Enzymes > 1. Oxidoreductases > 1.14  Acting on paired donors, with incorporation or reduction of molecular oxygen > 1.14.15  With reduced iron-sulfur protein as one donor, and incorporation of one atom of oxygen into the other donor > 1.14.15.13  pulcherriminic acid synthase
  Cytochrome P450 > Cytochrome P450, bacteria type > CYP134 family

## Genes in model organisms
  Bacillus subtilis subsp. subtilis 168: cypX

## Cross-references
  COG: COG2124

## References
  Cryle MJ et al. Structural and biochemical characterization of the cytochrome P450 CypX (CYP134A1) from Bacillus subtilis: a cyclo-L-leucyl-L-leucyl dipeptide oxidase. Biochemistry 49:7282-96 (2010) PMID:20690619 [CYP134A1]
